# G10558 + UDP-N-acetyl-D-glucosamine <=> G13127 + UDP
KEGG reaction R12316

Equation:
G10558 + UDP-N-acetyl-D-glucosamine <=> G13127 + UDP

Enzymes:
poly(ribitol-phosphate) beta-N-acetylglucosaminyltransferase (EC 2.4.1.355)

Orthologs:
poly(ribitol-phosphate) beta-N-acetylglucosaminyltransferase (tarS, K22708)
